Drug: Levonantradol hydrochloride (USAN)
KEGG drug D04717

Properties
  Formula: C27H35NO4. HCl
  Exact mass: 473.2333
  Mol weight: 474.032

Efficacy
  Analgesic

Targets
  CNR1

Pathways of the targets
  Neuroactive ligand-receptor interaction (hsa04080)
  Retrograde endocannabinoid signaling (hsa04723)

Classification
  Target-based classification of drugs > G Protein-coupled receptors > Rhodopsin family > Cannabinoid > CNR1

Cross-references
  CAS: 70222-86-5
  PubChem: 47206542
  ChEMBL: CHEMBL2107412
  LigandBox: D04717
